# αβ-Hydrolase 6
Class: enzyme
Family: 2-Acylglycerol ester turnover
Genes: human ABHD6; mouse Abhd6; rat Abhd6

Ligands:
- ABD-1970 (inhibitor, inhibition; pIC50 6.1; rat; PMID 30305428)
- ABD-1970 (inhibitor, inhibition; pIC50 5.5; mouse; PMID 30305428)
- ABX-1431 (inhibitor, inhibition; pIC50 5.6; human; PMID 30067909)
- KT-109 (inhibitor, inhibition; pIC50 7.8; human; PMID 23103940)
- SA-57 (inhibitor, inhibition; pIC50 6.2; mouse; PMID 22860211)
- WWL123 (inhibitor, inhibition, selective; pIC50 6.4; human; PMID 21084632)
- WWL70 (inhibitor, inhibition, selective; pIC50 7.2; human; PMID 17629278)

Rank order of potency: 1-arachidonoylglycerol > 2-arachidonoylglycerol > 1-oleoylglycerol > 2-oleoyl glycerol (None)